Pathway figure: Coupling of glucose metabolism with insulin secretion in pancreatic Beta-cell
Paper: Mitochondrial Carriers Regulating Insulin Secretion Profiled in Human Islets upon Metabolic Stress. Cecilia Jimenez-Sánchez, et al. Biomolecules. 2020 Nov;10(11):1543. PMC7697104, F1
Automatic matches of the figure's words to Homo sapiens gene names (unchecked): CD36, FFAR1, PDK1, SLC25A15, PDK2, PCK2, MPC2, MPC1, SLC25A12, SLC25A13, GLUD2, OGDH, UCP2, SLC25A18, SLC25A1, MDH2, SLC25A22, FH, SDHC, SLC25A29, SLC25A42

Caption: (a) Coupling of glucose metabolism with insulin secretion in pancreatic β-cell. Glucose is metabolized through glycolysis that produces pyruvate. Pyruvate enters into mitochondria through the mitochondrial pyruvate carrier (MPC) and fuels the TCA cycle by the action of both pyruvate carboxylase (PC) and pyruvate dehydrogenase (PDH). The TCA cycle generates reducing equivalents transferred by NADH and FADH2 to the electron transport chain (ETC), leading to the hyperpolarization of the mitochondrial membrane (ΔΨm) and generation of ATP. Then, ANT transfers ATP to the cytosol, raising the ATP/ADP ratio that induces the closure of the K-ATP channels promoting plasma membrane depolarization (ΔΨc). This opens voltage sensitive Ca2+ channels, increasing cytosolic Ca2+ concentration ([Ca2+]c), which triggers insulin exocytosis (triggering pathway, blue arrows). The amplifying pathway of metabolism–secretion coupling is contributed to by additive coupling factors, e.g., glutamate produced by glutamate dehydrogenase (GDH) and transported by GC1 (red arrow). Free fatty acids potentiate glucose-stimulated insulin secretion through long-chain acyl-coenzyme A (Lc-CoA), glycerolipid/free fatty acid cycle (not shown), import into mitochondria through the fatty acid transport protein (FATP1) and the carnitine/acylcarnitine carrier (CAC), β-oxidation; or through FFAR1 signaling (green arrows). Gαq activates phospholipase C (PLC) producing both inositol trisphosphate (IP3), which triggers calcium release from the endoplasmic reticulum (ER) stores, and raises diacylglycerol (DAG), an activator of the phosphokinase C (PKC) involved in insulin exocytosis. (b) Functional interaction network of mitochondrial metabolite carriers and associated genes, i.e., pyruvate metabolism, TCA cycle, amino acid metabolism and fatty acid transport. Nodes were connected using the STRING interaction knowledgebase with a confidence score > 0.4.
